EC 5.1.99.4: alpha-methylacyl-CoA racemase (BRENDA) (part 1 of 3)
Reaction: (2S)-2-methylacyl-CoA = (2R)-2-methylacyl-CoA
Class: Isomerases > Racemases and epimerases > Acting on other compounds
Synonyms: Racemase, alpha-methylacyl coenzyme A, alpha-Methylacyl CoA racemase, Racemase, alpha-methylacyl coenzyme A (Mus musculus clone 3), GenBank U89906-derived protein GI 2145186, Racemase, alpha-methylacyl coenzyme A (Rattus norvegicus clone 11), GenBank U89905-derived protein GI2145184, 2-arylpropionyl-CoA epimerase, 2-methylacyl-CoA racemase, MCR, AMACR, amacr/P504S, alpha-methylacyl coenzyme A racemase, P504S, alpha-methylacyl-CoA racemase, alpha-methyl CoA racemase, alpha-methylacyl-coenzyme A racemase, alpha-methylacyl-CoA racemase 1A, AMACR 1A, ibuprofenoyl-CoA epimerase, AMACR IA
BRENDA pathways: bile acid biosynthesis, neutral pathway
KEGG pathways: Primary bile acid biosynthesis
MetaCyc pathways: bile acid biosynthesis, neutral pathway; cholesterol degradation to androstenedione II (cholesterol dehydrogenase); cholesterol degradation to androstenedione III (anaerobic)

Protein:
- Rattus norvegicus, Homo sapiens, Mycobacterium tuberculosis, Mycobacterium sp., Mycobacterium sp. P101 [Schmitz 1994, Schmitz 1995, Van Veldhoven 1997, Bhaumik 2003, Cuebas 2002, Kumar-Sinha 2004, Sakai 2004, Savolainen 2005, Ananthanarayanan 2005, Langner 2006, Mayes 2007, Santinelli 2007, Guzman 2006, Shi 2007, Shilo 2007, Carswell 2006, Lisovsky 2006, Molinie 2006, Sung 2007, Lin 2007, Carnell 2007, Olgac 2006, Lee 2006, Daugherty 2007, Levin 2007]
- further papers [Trpkov 2009, Ouazia 2010, Kaic 2009, Marx 2009, Halsey 2010, Honma 2009, Sattar 2010, Woodman 2011, Noske 2011, Morgenroth 2011, Annenkov 2012, Pal 2018, Yang 2014, Yevglevskis 2014, Xu 2014, Yevglevskis 2015, Abbas 2014]
- patients with early Barrett's adenocarcinoma treated with surgery; Homo sapiens [Scheil-Bertram 2008]
- patients with gastric intestinal-type adenocarcinoma and its precursors; Homo sapiens [Huang 2008]
- patients with noninvasive bladder cancer; Homo sapiens [Gunia 2008]
- Amacr (O09174); Mus musculus, Mus musculus C57BL/6 [Schmitz 1997, Autio 2014]
- Amacr (P70473); Rattus norvegicus [Schmitz 1997]
- AMACR (Q9UHK6); Homo sapiens [Mubiru 2005, Worschech 2009, Darley 2009, Ouyang 2011, Morgenroth 2011, Carnell 2013, Sekine 2011, Festuccia 2014]
- B3KMU8, Q6VRU3, Q6VRU4, AMACR (Q9UHK6) (B3KMU8: isoenzyme IIA; Q6VRU3: isoenzyme IIAs; Q6VRU4: isoenzyme IIB; AMACR (Q9UHK6): isoenzyme IA; AMACR (Q9UHK6): isoenzyme IB); Homo sapiens [Mubiru 2004]
- mcr (O06543); Mycobacterium tuberculosis [Bhaumik 2007]

Reaction and mechanism:
- (2S)-2-methylacyl-CoA = (2R)-2-methylacyl-CoA (reaction mechanism, overview, the catalysis of the 1,1-proton transfer by alpha-methyl-acyl-CoA racemase is coupled to a movement of the fatty acyl moiety over a hydrophobic, methionine-rich surface, the mechanism involves the acid/base-pair residues His126 and Asp156, active site geometry, the thioester oxygen atom and the 2-methyl group are in a cisconformation with respect to each other, the thioester oxygen atom fits into an oxyanion hole and the 2-methyl group points into a hydrophobic pocket, Asp127A is a prominent residue in the active site and is located at the bottom of the catalytic site); Mycobacterium tuberculosis [Bhaumik 2007]

Natural substrates and products:
- enzyme expression is increased in extramammary Paget disease, EMPD, overview; Homo sapiens [Mayes 2007]
- the enzyme can distinguish hepatocellular carcinoma and dysplastic hepatocytes from benign nondysplastic hepatocytes, overview; Homo sapiens [Guzman 2006]
- the enzyme is essential for the beta-oxidation of bile acid intermediates and branched-chain fatty acids; Homo sapiens [Lee 2006]
- the enzyme is involved in gastrointestinal malgnancies; Homo sapiens [Lisovsky 2006]
- the enzyme is involved in metabolism of branched-chain fatty acids, expression of AMACR in colorectal carcinoma is correlated with tumor differentiation, overview; Homo sapiens [Shi 2007]
- the enzyme prepares branched chain fatty acids to be metabolized for energy and is implicated in the activation of the COX-inhibiting form of ibuprofen; Homo sapiens [Daugherty 2007]
- the risk of familial, but not sporadic, prostate cancer may be associated with germline variation in the AMACR gene, overview; Homo sapiens [Levin 2007]
- (2S)-2-methylacyl-CoA -> (2R)-2-methylacyl-CoA; Homo sapiens [Mayes 2007, Santinelli 2007, Carnell 2013]
- (2S)-2-methylacyl-CoA -> (2R)-2-methylacyl-CoA (natural substrates are branched chain alpha-methylacyl coenzyme A esters); Rattus norvegicus [Carnell 2007]
- (2S)-2-methylacyl-CoA <=> (2R)-2-methylacyl-CoA; Mycobacterium tuberculosis, Rattus norvegicus, Homo sapiens [Bhaumik 2007, Morgenroth 2011]
- (2S)-2-methylacyl-CoA <=> (2R)-2-methylacyl-CoA (the enzyme plays an important role in peroxisomal beta-oxidation of branched-chain fatty acids from red meat and dairy products, the enzyme is a biomarker overexpressed in prostate carcinomas and is associated with prostate cancer progression); Homo sapiens [Lin 2007]

Substrates and products:
- enzyme is involved in the alternative pathway of cholesterol side-chain oxidation. The alternative pathway consists of alpha-methylacyl-CoA racemase, and peroxisomal multifunctional enzyme type 1 (peroxisomal multifunctional 2-enoyl-CoA hydratase/(S)-3-hydroxyacyl-CoA dehydrogenase); Rattus norvegicus [Cuebas 2002]
- key enzyme in the metabolism of 2-methyl-branched fatty acids; Mycobacterium tuberculosis [Bhaumik 2003]
- no activity with 3-methyl-branched or linear-chain acyl-CoAs; Rattus norvegicus [Schmitz 1994]
- no activity with free fatty acids; Homo sapiens [Schmitz 1995]
- rearrangement of the double bond of S- and R-E-2-methyldec-3-enoyl-CoA is not catalyzed; Homo sapiens [Yevglevskis 2014]
- structure of the enzyme in complex with acetyl-CoA, acetoacetyl-CoA, (R,S)-ibuprofenoyl-CoA, (2S)-methylmyristoyl-CoA, or (2R)-methylmyristoyl-CoA, overview; Mycobacterium tuberculosis [Bhaumik 2007]
- the enzyme catalyzes the racemization of alpha-methyl, branched carboxylic coenzyme A thioesters; Homo sapiens [Olgac 2006]
- the enzyme exhibits broad substrate specificity; Rattus norvegicus, Homo sapiens [Morgenroth 2011]
- (25R)-trihydroxycoprostanoyl-CoA -> (25S)-trihydroxycoprostanoyl-CoA; Homo sapiens [Carnell 2013]
- (25S)-3,7,12-trihydroxycoprostanoic acid <=> (25R)-3,7,12-trihydroxycoprostanoic acid; Mycobacterium tuberculosis [Bhaumik 2007]
- (25S)-trihydroxycoprostanoyl-CoA -> (25R)-trihydroxycoprostanoyl-CoA; Rattus norvegicus [Carnell 2007]
- (2R)-ibuprofenoyl-CoA <=> (2S)-ibuprofenoyl-CoA; Mycobacterium tuberculosis [Ouazia 2010]
- (2R)-pristanoyl-CoA <=> (2S)-pristanoyl-CoA; Mycobacterium tuberculosis [Ouazia 2010]
- (2S)-2-methylacyl-CoA -> (2R)-2-methylacyl-CoA; Rattus norvegicus [Carnell 2007]
- (2S)-2-methylacyl-CoA <=> (2R)-2-methylacyl-CoA; Homo sapiens [Lin 2007]
- (2S)-2-methylacyl-CoA <=> (2R)-2-methylacyl-CoA (substrate binding structure, the S-substrate and the R-substrate bind in an S-pocket and an R-pocket, respectively, the enzyme contains a large number of methionine residues in the acyl binding region, located between the S-pocket and the R-pocket, overview); Mycobacterium tuberculosis [Bhaumik 2007]
- (2S)-2-methylacyl-CoA <=> (2R)-2-methylacyl-CoA (the enzyme catalyses the chiral inversion of (2R)- and (2S)-2-methylacyl-CoA through a 1,1-proton transfer mechanism); Rattus norvegicus [Morgenroth 2011]
- (2S)-2-methylacyl-CoA <=> (2R)-2-methylacyl-CoA (the enzyme catalyses the chiral inversion of (2R)- and (2S)-2-methylacyl-CoA through a 1,1-proton transfer mechanism. 2-Methylacyl-CoA undergoes deprotonation and forms a planar enolate with His122 acting as a base to deprotonate the substrate, followed by addition of H+ with Asp152 as a proton donor. Glu237 is also involved in epimerization); Homo sapiens [Morgenroth 2011]
- (2S)-pristanoyl-CoA -> (2R)-pristanoyl-CoA; Rattus norvegicus, Homo sapiens [Morgenroth 2011, Carnell 2013]
- (R)-2-methyldecanoyl-CoA -> (S)-2-methyldecanoyl-CoA; Homo sapiens [Yevglevskis 2014]
- (R)-2-methyldecanoyl-CoA <=> (S)-2-methyldecanoyl-CoA; Homo sapiens [Darley 2009, Sattar 2010]
- (R)-2-methylpentadecanoyl-CoA -> (S)-2-methylpentadecanoyl-CoA; Mycobacterium sp., Mycobacterium sp. P101 [Sakai 2004]
- (R)-2-methyltetradecanoyl-CoA <=> (S)-2-methyltetradecanoyl-CoA; Homo sapiens [Darley 2009]
- (R)-fenoprofenoyl-CoA -> (S)-fenoprofenoyl-CoA (best substrate); Homo sapiens [Woodman 2011]
- (R)-ibuprofenoyl-CoA -> (S)-ibuprofenoyl-CoA; Homo sapiens [Woodman 2011]
- (R)-ibuprofenoyl-CoA <=> (S)-ibuprofenoyl-CoA; Homo sapiens [Darley 2009]
- (R)-pristanoyl-CoA -> (S)-pristanoyl-CoA; Homo sapiens, Mycobacterium tuberculosis [Kumar-Sinha 2004, Savolainen 2005]
- (R)-pristanoyl-CoA <=> (S)-pristanoyl-CoA; Homo sapiens [Darley 2009]
- (S)-2-methyldecanoyl-CoA -> (R)-2-methyldecanoyl-CoA; Homo sapiens [Woodman 2011]
- (S)-2-methyldecanoyl-CoA <=> (R)-2-methyldecanoyl-CoA; Homo sapiens [Sattar 2010]
- (S)-2-Methylmyristoyl-CoA -> (R)-2-Methylmyristoyl-CoA; Mycobacterium tuberculosis [Savolainen 2005]
- (S)-2-Methylmyristoyl-CoA -> (R)-2-Methylmyristoyl-CoA (r); Rattus norvegicus [Schmitz 1994]
- (S)-2-Methyltetradecanoyl-CoA -> (R)-2-Methyltetradecanoyl-CoA (r); Homo sapiens [Schmitz 1995]
- (S)-ibuprofenoyl-CoA -> (R)-ibuprofenoyl-CoA; Rattus norvegicus, Homo sapiens, Mycobacterium tuberculosis [Morgenroth 2011, Carnell 2013, Pal 2018]
- (S)-ibuprofenoyl-CoA <=> (R)-ibuprofenoyl-CoA (binding mode at the active site, binding structure, overview); Mycobacterium tuberculosis [Bhaumik 2007]
- (S)-ketoprofenoyl-CoA -> (R)-ketoprofenoyl-CoA; Homo sapiens [Woodman 2011]
- (S)-naproxenoyl-CoA -> (R)-naproxenoyl-CoA; Homo sapiens [Woodman 2011]
- (S)-Pristanoyl-CoA -> (R)-Pristanoyl-CoA; Homo sapiens, Rattus norvegicus [Schmitz 1995, Carnell 2007]
- (S)-Pristanoyl-CoA -> (R)-Pristanoyl-CoA (r); Rattus norvegicus [Schmitz 1994, Schmitz 1995]
- (S)-Pristanoyl-CoA <=> (R)-Pristanoyl-CoA; Mycobacterium tuberculosis [Bhaumik 2007]
- (S)-Trihydroxycoprostanoyl-CoA -> (R)-Trihydroxycoprostanoyl-CoA; Homo sapiens, Rattus norvegicus [Schmitz 1995]
- (S)-Trihydroxycoprostanoyl-CoA -> (R)-Trihydroxycoprostanoyl-CoA (r); Rattus norvegicus [Schmitz 1994]
- 3-fluoro-2-methyldecanoyl-CoA => E-2-methyldec-2-enoyl-CoA + HF; Homo sapiens [Yevglevskis 2014, Yevglevskis 2015]
- 3alpha,7alpha,12alpha-trihydroxy-5beta-cholestanoyl-CoA -> ?; Mycobacterium tuberculosis [Ouazia 2010]
- 3alpha,7alpha,12alpha-trihydroxycholestanoyl-CoA -> ?; Rattus norvegicus, Homo sapiens [Morgenroth 2011]
- flurbiprofenoyl-CoA -> ?; Homo sapiens [Woodman 2011]
- pristanoyl-CoA -> ?; Rattus norvegicus, Homo sapiens [Schmitz 1994, Schmitz 1995]
- S-[(2R)-2-methyl-6-[(3alpha,5beta,7alpha)-3,7,12-trihydroxy-10-methylgonan-17-yl]heptanoyl]-CoA <=> S-[(2S)-2-methyl-6-[(3alpha,5beta,7alpha)-3,7,12-trihydroxy-10-methylgonan-17-yl]heptanoyl]-CoA; Homo sapiens [Darley 2009]

Activators (+):
- palmitoyl-CoA (stimulates at low concentrations, inhibits above 0.1 mM); Rattus norvegicus [Schmitz 1994]

Inhibitors (-):
- N,N-dialkylcarbamoyl-CoA substrate-product analogues inactivate MCR. Binding exceeds that of the substrate, (S)-ibuprofenoyl-CoA, up to 250fold and is proportional to the alkyl chain length (4-12 carbons). The presence of two decyl chains enhances binding over a single decyl chain by 204fold; Mycobacterium tuberculosis [Pal 2018]
- design of mechanism-based irreversible inhibitors, 2-methylmyrist-2-enoyl CoA is not an inhibitor, mechanism, overview; Rattus norvegicus [Carnell 2007]
- enzyme-bound enolate mimic inhibitor design and synthesis, overview; Homo sapiens [Carnell 2013]
- inhibitor design and synthesis, overview; Homo sapiens, Rattus norvegicus [Morgenroth 2011]
- no inhibition by iodoacetamide; Rattus norvegicus [Schmitz 1994]
- (11E)-12-iodo-2-methylidenedodec-11-enoyl-CoA; Homo sapiens, Rattus norvegicus [Morgenroth 2011]
- (24S,25R)-(3R,7R,12R)-trihydroxy-24-fluoro-5beta-cholestan-26-oyl-CoA (competitive inhibition); Rattus norvegicus [Carnell 2007]
- (25-R,S)-3,7,12-trihydroxycoprostanoic acid (competitive inhibition); Mycobacterium tuberculosis [Bhaumik 2007]
- (2R)-ibuprofenoyl-CoA (competitive inhibitor); Mycobacterium tuberculosis [Ouazia 2010]
- (2R,3S)-3-fluoro-2-methylhexadecanoyl-CoA (competitive inhibition); Rattus norvegicus [Carnell 2007]
- (2S)-ibuprofenoyl-CoA (competitive inhibitor); Mycobacterium tuberculosis [Ouazia 2010]
- (2S,3R)-3-fluoro-2-methylhexadecanoyl-CoA (competitive inhibition); Rattus norvegicus [Carnell 2007]
- (4-tert-butylphenyl)(chloro)acetyl-CoA; Homo sapiens [Carnell 2013]
- (R)-2-methylmyristoyl CoA (binding mode); Mycobacterium tuberculosis [Bhaumik 2007]
- (R)-ibuprofenoyl-CoA (competitive inhibition); Rattus norvegicus [Carnell 2007]
- (R,S)-ibuprofenoyl-CoA (competitive inhibition); Mycobacterium tuberculosis [Bhaumik 2007]
- (S)-2-methylmyristoyl CoA (binding mode); Mycobacterium tuberculosis [Bhaumik 2007]
- (S)-ibuprofenoyl-CoA (competitive inhibition); Rattus norvegicus, Mycobacterium tuberculosis [Carnell 2007, Bhaumik 2007]
- 1-(4-methylphenyl)ethanone; Homo sapiens [Carnell 2013]
- 1-ethyl-3-(3-dimethylaminopropyl)-carbodiimide; Rattus norvegicus [Schmitz 1994]
- 13-iodo-2-methylentridec-12-enoic acid; Homo sapiens, Rattus norvegicus [Morgenroth 2011]
- 14-fluoro-2-methylidenetetradecanoyl-CoA; Homo sapiens, Rattus norvegicus [Morgenroth 2011]
- 2-(4-Isobutylphenyl)propionic acid; Homo sapiens, Rattus norvegicus [Schmitz 1995]
- 2-(4-Isobutylphenyl)propionic acid (i.e. ibuprofen, strongest of all competitive inhibitors tested); Rattus norvegicus [Schmitz 1994]
- 2-(4-tert-butylphenyl)-2-fluoropropanoyl-CoA; Homo sapiens [Carnell 2013]
- 2-(trifluoromethyl)tetradecanoyl-CoA; Homo sapiens, Rattus norvegicus [Morgenroth 2011]
- 2-difluoromethylpentadecanoyl-CoA (competitive inhibition); Rattus norvegicus [Carnell 2007]
- 2-methylidenetetradecanoyl-CoA; Homo sapiens, Rattus norvegicus [Morgenroth 2011]
- 2-methylmyristoyl CoA (competitive inhibition); Rattus norvegicus [Carnell 2007]
- 2-methylmyristoyl-CoA; Homo sapiens, Rattus norvegicus [Schmitz 1995, Morgenroth 2011]
- 2-methylmyristoyl-CoA (inhibits reaction with 2-pristanoyl-CoA); Rattus norvegicus [Schmitz 1994]
- 2-methyloctanoyl CoA (competitive inhibition); Rattus norvegicus [Carnell 2007]
- 2-methyloctanoyl-CoA; Homo sapiens, Rattus norvegicus [Schmitz 1995]
- 2-methyloctanoyl-CoA (inhibits reaction with 2-pristanoyl-CoA); Rattus norvegicus [Schmitz 1994]
- 2-phenyl-1,2-benzoselenazol-3(2H)-one (more than 95% inhibition); Homo sapiens [Yevglevskis 2015]
- 2-trifluoromethyltetradecanoic acid (competitive inhibition); Rattus norvegicus [Carnell 2007]
- 2-trifluoromethyltetradecanoyl-CoA; Homo sapiens [Carnell 2013]
- 2-trifluoromethyltetradecanoyl-CoA (competitive inhibition); Rattus norvegicus [Carnell 2007]
- 5,5'-dithiobis(2-nitrobenzoate) (inhibition is reversed by incubation of the inactivated enzyme with 10 mM dithiothreitol); Rattus norvegicus [Schmitz 1994]
- acetoacetyl-CoA; Mycobacterium tuberculosis [Bhaumik 2007]
- acetyl-CoA; Mycobacterium tuberculosis [Bhaumik 2007]
- alpha-trifluoromethyltetradecanoic acid (inhibits growth of cancer cell lines PC3, CWR22 Rv1, and Du145 in a dose-dependent manner due to AMACR inhibition); Rattus norvegicus [Carnell 2007]
- amidocarboxymethyl-dethia-CoA; Homo sapiens [Carnell 2013]
- beta-fluorinated branched chain alpha-methylacyl coenzyme A esters analogues (reversible competitive inhibitors, presence of beta-fluorine on the alpha-methyl group or the acyl chain results in a significant lowering of the Ki value compared with nonfluorinated analogs, and this is attributed to a lowering of the pKa of the alpha-proton, facilitating enolization and binding, competitive); Rattus norvegicus [Carnell 2007]
- carboxymethyl-dethia-CoA; Homo sapiens [Carnell 2013]
- Cu2+; Rattus norvegicus [Schmitz 1994]
- decanoyl-CoA (non-competitive substrate inhibition at higher substrate concentrations); Homo sapiens [Sattar 2010]
- diethylpyrocarbonate; Rattus norvegicus [Schmitz 1994]
- diisopropylphosphofluoridate; Rattus norvegicus [Schmitz 1994]
- dodecyl(methyl)carbamoyl-CoA; Homo sapiens [Carnell 2013]
- dodecylcarbamoyl-CoA; Homo sapiens [Carnell 2013]
- dodecylcarbamoyl-CoA (83% inhibition); Homo sapiens [Yevglevskis 2015]
- dodecylpropanedioyl-CoA; Homo sapiens, Rattus norvegicus [Morgenroth 2011]
- Fe2+ (slight inhibition); Rattus norvegicus [Schmitz 1994]
- Hg2+; Rattus norvegicus [Schmitz 1994]
- Ibuprofen (chemopreventive effects of ibuprofen on prostate cancer risk, which may be enhanced by AMACR genetic variants); Homo sapiens [Daugherty 2007]
- ibuprofenoyl-CoA (competitive versus substrate trihydroxycoprostanoyl-CoA); Homo sapiens [Carnell 2013]
- myristoyl-CoA; Homo sapiens, Rattus norvegicus [Morgenroth 2011]
- N,N-didecylcarbamoyl-CoA (time-dependent inactivator); Mycobacterium tuberculosis [Pal 2018]
- N,N-didodecylcarbamoyl-CoA (time-dependent inactivator); Mycobacterium tuberculosis [Pal 2018]
- N-acetylamino-4-methylacetophenone; Homo sapiens [Carnell 2013]
- N-dodecanoyl-D-alanyl-CoA; Homo sapiens [Carnell 2013]
- N-methylthiocarbamate; Homo sapiens [Carnell 2013]
- NEM (weak); Rattus norvegicus [Schmitz 1994]
- octyl-beta-D-glucopyranoside (concentrations greater than 0.6% octyl-beta-D-glucopyranoside cause a reduction in enzyme activity); Mycobacterium tuberculosis [Ouazia 2010]
- palmitoyl-CoA; Rattus norvegicus [Schmitz 1995]
- palmitoyl-CoA (inhibition is caused by the formation of stable mixed micelles); Homo sapiens [Schmitz 1995]
- palmitoyl-CoA (stimulates at low concentrations, inhibits above 0.1 mM); Rattus norvegicus [Schmitz 1994]
- Rose bengal (more than 95% inhibition); Homo sapiens [Yevglevskis 2015]
- thimerosal (slight); Rattus norvegicus [Schmitz 1994]

References:
[Schmitz 1994] Schmitz, W.; Fingerhut, R.; Conzelmann, E. Purification and properties of an alpha-methylacyl-CoA racemase from rat liver (1994), Eur. J. Biochem., 222, 313-323.
[Schmitz 1995] Schmitz, W.; Albers, C.; Fingerhut, R.; Conzelmann, E. Purification and characterization of an alpha-methylacyl-CoA racemase from human liver (1995), Eur. J. Biochem., 231, 815-822.
[Schmitz 1997] Schmitz, W.; Helander, H.M.; Hiltunen, J.K.; Conzelmann, E. Molecular cloning of cDNA species for rat and mouse liver alpha-methylacyl-CoA racemase (1997), Biochem. J., 326, 883-889.
[Van Veldhoven 1997] Van Veldhoven, P.P.; Croes, K.; Casteels, M.; Mannaerts, G.P. 2-Methylacyl racemase: a coupled assay based on the use of pristanoyl-CoA oxidase/peroxidase and reinvestigation of its subcellular distribution in rat and human liver (1997), Biochim. Biophys. Acta, 1347, 62-68.
[Bhaumik 2003] Bhaumik, P.; Kursula, P.; Ratas, V.; Conzelmann, E.; Hiltunen, J.K.; Schmitz, W.; Wierenga, R.K. Crystallization and preliminary X-ray diffraction studies of an alpha-methylacyl-CoA racemase from Mycobacterium tuberculosis (2003), Acta Crystallogr. Sect. D, 59, 353-355.
[Cuebas 2002] Cuebas, D.A.; Phillips, C.; Schmitz, W.; Conzelmann, E.; Novikov, D.K. The role of alpha-methylacyl-CoA racemase in bile acid synthesis (2002), Biochem. J., 363, 801-807.
[Kumar-Sinha 2004] Kumar-Sinha, C.; Shah, R.B.; Laxman, B.; Tomlins, S.A.; Harwood, J.; Schmitz, W.; Conzelmann, E.; Sanda, M.G.; Wei, J.T.; Rubin, M.A.; Chinnaiyan, A.M. Elevated alpha-methylacyl-CoA racemase enzymatic activity in prostate cancer (2004), Am. J. Pathol., 164, 787-793.
[Mubiru 2004] Mubiru, J.N.; Shen-Ong, G.L.; Valente, A.J.; Troyer, D.A. Alternative spliced variants of the alpha-methylacyl-CoA racemase gene and their expression in prostate cancer (2004), Gene, 327, 89-98.
[Sakai 2004] Sakai, Y.; Takahashi, H.; Wakasa, Y.; Kotani, T.; Yurimoto, H.; Miyachi, N.; Van Veldhoven, P.P.; Kato, N. Role of alpha-methylacyl coenzyme A racemase in the degradation of methyl-branched alkanes by Mycobacterium sp. strain P101 (2004), J. Bacteriol., 186, 7214-7220.
[Savolainen 2005] Savolainen, K.; Bhaumik, P.; Schmitz, W.; Kotti, T.J.; Conzelmann, E.; Wierenga, R.K.; Hiltunen, J.K. alpha-Methylacyl-CoA racemase from Mycobacterium tuberculosis. Mutational and structural characterization of the active site and the fold (2005), J. Biol. Chem., 280, 12611-12620.
[Ananthanarayanan 2005] Ananthanarayanan, V.; Deaton, R.J.; Yang, X.J.; Pins, M.R.; Gann, P.H. Alpha-methylacyl-CoA racemase (AMACR) expression in normal prostatic glands and high-grade prostatic intraepithelial neoplasia (HGPIN): association with diagnosis of prostate cancer (2005), Prostate, 63, 341-346.
[Mubiru 2005] Mubiru, J.N.; Valente, A.J.; Troyer, D.A. A variant of the alpha-methyl-acyl-CoA racemase gene created by a deletion in exon 5 and its expression in prostate cancer (2005), Prostate, 65, 117-123.
[Langner 2006] Langner, C.; Rupar, G. Alpha-methylacyl-CoA racemase (AMACR/P504S) protein expression in urothelial carcinoma of the upper urinary tract correlates with tumour progression (2006), Virchows Arch., 448, 325-330.
[Mayes 2007] Mayes, D.C.; Patterson, J.W.; Ramnani, D.M.; Mills, S.E. alpha-Methylacyl coenzyme A racemase is immunoreactive in extramammary Paget disease (2007), Am. J. Clin. Pathol., 127, 567-571.
[Santinelli 2007] Santinelli, A.; Mazzucchelli, R.; Barbisan, F.; Lopez-Beltran, A.; Cheng, L.; Scarpelli, M.; Montironi, R. alpha-Methylacyl coenzyme A racemase, Ki-67, and topoisomerase IIalpha in cystoprostatectomies with incidental prostate cancer (2007), Am. J. Clin. Pathol., 128, 657-666.
[Guzman 2006] Guzman, G.; Wu, S.J.; Kajdacsy-Balla, A.; Cotler, S.J. alpha-Methylacyl-CoA racemase (AMACR/P504S) can distinguish hepatocellular carcinoma and dysplastic hepatocytes from benign nondysplastic hepatocytes (2006), Appl. Immunohistochem. Mol. Morphol., 14, 411-416.
[Shi 2007] Shi, X.; Gong, E.; Wu, X. alpha-Methylacyl-CoA racemase/P504S overexpression in colorectal carcinoma is correlated with tumor differentiation (2007), Appl. Immunohistochem. Mol. Morphol., 15, 175-180.
[Shilo 2007] Shilo, K.; Dracheva, T.; Mani, H.; Fukuoka, J.; Sesterhenn, I.A.; Chu, W.S.; Shih, J.H.; Jen, J.; Travis, W.D.; Franks, T.J. Alpha-methylacyl CoA racemase in pulmonary adenocarcinoma, squamous cell carcinoma, and neuroendocrine tumors: expression and survival analysis (2007), Arch. Pathol. Lab. Med., 131, 1555-1560.
[Carswell 2006] Carswell, B.M.; Woda, B.A.; Wang, X.; Li, C.; Dresser, K.; Jiang, Z. Detection of prostate cancer by alpha-methylacyl CoA racemase (P504S) in needle biopsy specimens previously reported as negative for malignancy (2006), Histopathology, 48, 668-673.
[Lisovsky 2006] Lisovsky, M.; Falkowski, O.; Bhuiya, T. Expression of alpha-methylacyl-coenzyme A racemase in dysplastic Barretts epithelium (2006), Hum. Pathol., 37, 1601-1606.
[Molinie 2006] Molinie, V.; Balaton, A.; Rotman, S.; Mansouri, D.; De Pinieux, I.; Homsi, T.; Guillou, L. alpha-Methyl CoA racemase expression in renal cell carcinomas (2006), Hum. Pathol., 37, 698-703.
[Sung 2007] Sung, M.T.; Jiang, Z.; Montironi, R.; MacLennan, G.T.; Mazzucchelli, R.; Cheng, L. alpha-Methylacyl-CoA racemase (P504S)/34betaE12/p63 triple cocktail stain in prostatic adenocarcinoma after hormonal therapy (2007), Hum. Pathol., 38, 332-341.
[Lin 2007] Lin, A.; Weiser, M.R.; Klimstra, D.S.; Paty, P.B.; Tang, L.H.; Al-Ahmadie, H.; Hoo Park, S.; Guillem, J.G.; Temple, L.; Wong, W.D.; Gerald, W.L.; Shia, J. Differential expression of alpha-methylacyl-coenzyme A racemase in colorectal carcinoma bears clinical and pathologic significance (2007), Hum. Pathol., 38, 850-856.
[Carnell 2007] Carnell, A.J.; Hale, I.; Denis, S.; Wanders, R.J.; Isaacs, W.B.; Wilson, B.A.; Ferdinandusse, S. Design, synthesis, and in vitro testing of alpha-methylacyl-CoA racemase inhibitors (2007), J. Med. Chem., 50, 2700-2707.
[Bhaumik 2007] Bhaumik, P.; Schmitz, W.; Hassinen, A.; Hiltunen, J.K.; Conzelmann, E.; Wierenga, R.K. The catalysis of the 1,1-proton transfer by alpha-methyl-acyl-CoA racemase is coupled to a movement of the fatty acyl moiety over a hydrophobic, methionine-rich surface (2007), J. Mol. Biol., 367, 1145-1161.
[Olgac 2006] Olgac, S.; Hutchinson, B.; Tickoo, S.K.; Reuter, V.E. alpha-Methylacyl-CoA racemase as a marker in the differential diagnosis of metanephric adenoma (2006), Mod. Pathol., 19, 218-224.
[Lee 2006] Lee, W.A. alpha-Methylacyl-CoA-racemase expression in adenocarcinoma, dysplasia and non-neoplastic epithelium of the stomach (2006), Oncology, 71, 246-250.
[Daugherty 2007] Daugherty, S.E.; Shugart, Y.Y.; Platz, E.A.; Fallin, M.D.; Isaacs, W.B.; Pfeiffer, R.M.; Welch, R.; Huang, W.Y.; Reding, D.; Hayes, R.B. Polymorphic variants in alpha-methylacyl-CoA racemase and prostate cancer (2007), Prostate, 67, 1487-1497.
[Levin 2007] Levin, A.M.; Zuhlke, K.A.; Ray, A.M.; Cooney, K.A.; Douglas, J.A. Sequence variation in alpha-methylacyl-CoA racemase and risk of early-onset and familial prostate cancer (2007), Prostate, 67, 1507-1513.
[Huang 2008] Huang, W.; Zhao, J.; Li, L.; Huang, Y.; Yang, X.; Wang, J.; Zhang, T. a-Methylacyl coenzyme A racemase is highly expressed in the intestinal-type adenocarcinoma and high-grade dysplasia lesions of the stomach (2008), Histol. Histopathol., 23, 1315-1320.
[Scheil-Bertram 2008] Scheil-Bertram, S.; Lorenz, D.; Ell, C.; Sheremet, E.; Fisseler-Eckhoff, A. Expression of alpha-methylacyl coenzyme A racemase in the dysplasia carcinoma sequence associated with Barretts esophagus (2008), Mod. Pathol., 21, 961-967.
[Gunia 2008] Gunia, S.; May, M.; Scholmann, K.; Stoerkel, S.; Hoschke, B.; Koch, S.; Dietel, M.; Kristiansen, G. Expression of alpha-methylacyl-CoA racemase correlates with histopathologic grading in noninvasive bladder cancer (2008), Virchows Arch., 453, 165-170.
[Trpkov 2009] Trpkov, K.; Bartczak-McKay, J.; Yilmaz, A. Usefulness of cytokeratin 5/6 and AMACR applied as double sequential immunostains for diagnostic assessment of problematic prostate specimens (2009), Am. J. Clin. Pathol., 132; 211-20, 307.
[Ouazia 2010] Ouazia, D.; Bearne, S.L. A continuous assay for alpha-methylacyl-coenzyme A racemase using circular dichroism (2010), Anal. Biochem., 398, 45-51.
[Worschech 2009] Worschech, A.; Meirelles, L.; Billis, A. Expression of alpha-methylacyl coenzyme a racemase in partial and complete focal atrophy on prostate needle biopsies (2009), Anal. Quant. Cytol. Histol., 31, 424-431.
[Kaic 2009] Kaic, G.; Tomasovic-Loncaric, C. alpha-methylacyl-CoA racemase (AMACR) in fine-needle aspiration specimens of prostate lesions (2009), Diagn. Cytopathol., 37, 803-808.
[Marx 2009] Marx, A.; Wandrey, T.; Simon, P.; Wewer, A.; Grob, T.; Reichelt, U.; Minner, S.; Simon, R.; Spehlmann, M.; Tigges, W.; Soehendra, N.; Seitz, U.; Seewald, S.; Izbicki, J.; Yekebas, E.; Kaifi, J.; Mirlacher, M.; Terracciano, L.; Fleischmann, A.; Raedler, A. Combined alpha-methylacyl coenzyme A racemase/p53 analysis to identify dysplasia in inflammatory bowel disease (2009), Hum. Pathol., 40, 166-173.
[Halsey 2010] Halsey, M.A.; Calder, K.B.; Mathew, R.; Schlauder, S.; Morgan, M.B. Expression of alpha-methylacyl-CoA racemase (P504S) in sebaceous neoplasms (2010), J. Cutan. Pathol., 37, 446-451.
[Honma 2009] Honma, I.; Torigoe, T.; Hirohashi, Y.; Kitamura, H.; Sato, E.; Masumori, N.; Tamura, Y.; Tsukamoto, T.; Sato, N. Aberrant expression and potency as a cancer immunotherapy target of alpha-methylacyl-coenzyme A racemase in prostate cancer (2009), J. Transl. Med., 7, 103.
[Darley 2009] Darley, D.J.; Butler, D.S.; Prideaux, S.J.; Thornton, T.W.; Wilson, A.D.; Woodman, T.J.; Threadgill, M.D.; Lloyd, M.D. Synthesis and use of isotope-labelled substrates for a mechanistic study on human alpha-methylacyl-CoA racemase 1A (AMACR; P504S) (2009), Org. Biomol. Chem., 7, 543-552.
[Sattar 2010] Sattar, F.A.; Darley, D.J.; Politano, F.; Woodman, T.J.; Threadgill, M.D.; Lloyd, M.D. Unexpected stereoselective exchange of straight-chain fatty acyl-CoA alpha-protons by human alpha-methylacyl-CoA racemase 1A (P504S) (2010), Chem. Commun. (Camb. ), 46, 3348-3350.
[Woodman 2011] Woodman, T.J.; Wood, P.J.; Thompson, A.S.; Hutchings, T.J.; Steel, G.R.; Jiao, P.; Threadgill, M.D.; Lloyd, M.D. Chiral inversion of 2-arylpropionyl-CoA esters by human alpha-methylacyl-CoA racemase 1A (P504S)-a potential mechanism for the anti-cancer effects of ibuprofen (2011), Chem. Commun. (Camb. ), 47, 7332-7334.
[Ouyang 2011] Ouyang, B.; Leung, Y.K.; Wang, V.; Chung, E.; Levin, L.; Bracken, B.; Cheng, L.; Ho, S.M. alpha-Methylacyl-CoA racemase spliced variants and their expression in normal and malignant prostate tissues (2011), Urology, 77, 2491-2497.
[Noske 2011] Noske, A.; Zimmermann, A.K.; Caduff, R.; Varga, Z.; Fink, D.; Moch, H.; Kristiansen, G. Alpha-methylacyl-CoA racemase (AMACR) expression in epithelial ovarian cancer (2011), Virchows Arch., 459, 91-97.
[Morgenroth 2011] Morgenroth, A.; Urusova, E.A.; Dinger, C.; Al-Momani, E.; Kull, T.; Glatting, G.; Frauendorf, H.; Jahn, O.; Mottaghy, F.M.; Reske, S.N.; Zlatopolskiy, B.D. New molecular markers for prostate tumor imaging: a study on 2-methylene substituted fatty acids as new AMACR inhibitors (2011), Chemistry, 17, 10144-10150.
[Carnell 2013] Carnell, A.; Kirk, R.; Smith, M.; Mckenna, S.; Lian, L.; Gibson, R. Inhibition of human alpha-methylacyl CoA racemase (AMACR): A target for prostate cancer (2013), ChemMedChem, 8, 1643-1647.
[Sekine 2011] Sekine, S.; Ogawa, R.; Ojima, H.; Kanai, Y. Overexpression of alpha-methylacyl-CoA racemase is associated with CTNNB1 mutations in hepatocellular carcinomas (2011), Histopathology, 58, 712-719.
[Annenkov 2012] Annenkov, A.; Nishikura, K.; Domori, K.; Ajioka, Y. Alpha-methylacyl-coenzyme A racemase expression in neuroendocrine neoplasms of the stomach (2012), Virchows Arch., 461, 169-175.
[Festuccia 2014] Festuccia, C.; Gravina, G.L.; Mancini, A.; Muzi, P.; Cesare, E.D.; Kirk, R.; Smith, M.; Hughes, S.; Gibson, R.; Lian, L.Y.; Ricevuto, E.; Carnell, A.J. Trifluoroibuprofen inhibits alpha-methylacyl coenzyme A racemase (AMACR/P504S), reduces cancer cell proliferation and inhibits in vivo tumor growth in aggressive prostate cancer models (2014), Anticancer Agents Med. Chem., 14, 1031-1041 .
[Autio 2014] Autio, K.J.; Schmitz, W.; Nair, R.R.; Selkaelae, E.M.; Sormunen, R.T.; Miinalainen, I.J.; Crick, P.J.; Wang, Y.; Griffiths, W.J.; Reddy, J.K.; Baes, M.; Hiltunen, J.K. Role of AMACR (aloha-methylacyl-CoA racemase) and MFE-1 (peroxisomal multifunctional enzyme-1) in bile acid synthesis in mice (2014), Biochem. J., 461, 125-135 .
[Pal 2018] Pal, M.; Easton, N.; Yaphe, H.; Bearne, S. Potent dialkyl substrate-product analogue inhibitors and inactivators of alpha-methylacyl-coenzyme A racemase from Mycobacterium tuberculosis by rational design (2018), Bioorg. Chem., 77, 640-650 .
[Yang 2014] Yang, D.K.; Chen, L.C.; Lee, M.Y.; Hsu, C.H.; Chen, C.S. Selection of aptamers for fluorescent detection of alpha-methylacyl-CoA racemase by single-bead SELEX (2014), Biosens. Bioelectron., 62, 106-112 .
[Yevglevskis 2014] Yevglevskis, M.; Lee, G.L.; Threadgill, M.D.; Woodman, T.J.; Lloyd, M.D. The perils of rational design - unexpected irreversible elimination of fluoride from 3-fluoro-2-methylacyl-CoA esters catalysed by alpha-methylacyl-CoA racemase (AMACR; P504S) (2014), Chem. Commun. (Camb.), 50, 14164-14166 .
[Xu 2014] Xu, B.; Cai, Z.; Zeng, Y.; Chen, L.; Du, X.; Huang, A.; Liu, X.; Liu, J. alpha-Methylacyl-CoA racemase (AMACR) serves as a prognostic biomarker for the early recurrence/metastasis of HCC (2014), J. Clin. Pathol., 67, 974-979 .
[Yevglevskis 2015] Yevglevskis, M.; Lee, G.; Sun, J.; Zhou, S.; Sun, X.; Kociok-Koehn, G.; James, T.; Woodman, T.; Lloyd, M. A study on the AMACR catalysed elimination reaction and its application to inhibitor testing (2015), Org. Biomol. Chem., 14, 612-622 .
[Abbas 2014] Abbas, M.; Ploch, E.M.; Wehling, J.; Schipper, E.; Janciauskiene, S.; Kreipe, H.H.; Jonigk, D. alpha-Methylacyl-coenzyme A racemase (AMACR, p504s) is a marker to distinguish malignant melanomas from dysplastic nevi and melanocytic nevi (2014), Tumour Biol., 35, 12015-12020 .